Cep170 (MGI:MGI:1918348)
Organism: Mus musculus
Type: Gene Ontology causal activity model

Annotated activities:
- Cep170 has no recorded biological process [GO_REF:0000015]
Other statements:
- Cep170 (located in centriole) [PMID 24421332]